Pathway figure: Possible biosynthetic route for caffeic acid derivates (CADs) via phenylpropanoid pathway in echinacea species
Paper: Echinacea: Bioactive Compounds and Agronomy. Fatemeh Ahmadi, et al. Plants (Basel). 2024 May;13(9). PMC11085449, F1

Caption: Possible biosynthetic route for caffeic acid derivates (CADs) via phenylpropanoid pathway in echinacea species. PAL, phenylalanine ammonia-lyase; C4H, cinnamate 4-hydroxylase; C3H, p-coumarate-3-hydroxylase; 4CL, 4-(hydroxyl)cinnamoyl CoA ligase; CQT, caffeoyl-CoA/quinic acid caffeoyl transferase; HTT, hydroxycinnamoyl-CoA/tartaric acid hydroxycinnamoyl transferase; UGT UDP, glucose transferase
